A KEGG ortholog group

Reactions catalysed
  D-Mannitol 1-phosphate + H2O <=> Mannitol + Orthophosphate (R02167)

Pathways
  Fructose and mannose metabolism (map00051)
  Metabolic pathways (map01100)

Functional classification
  Enzymes > 3. Hydrolases > 3.1  Acting on ester bonds > 3.1.3  Phosphoric-monoester hydrolases > 3.1.3.22  mannitol-1-phosphatase
  Enzymes > 3. Hydrolases > 3.1  Acting on ester bonds > 3.1.3  Phosphoric-monoester hydrolases > 3.1.3.23  sugar-phosphatase
  Enzymes > 3. Hydrolases > 3.1  Acting on ester bonds > 3.1.3  Phosphoric-monoester hydrolases > 3.1.3.50  sorbitol-6-phosphatase
  Enzymes > 3. Hydrolases > 3.1  Acting on ester bonds > 3.1.3  Phosphoric-monoester hydrolases > 3.1.3.68  2-deoxyglucose-6-phosphatase

The ortholog described above: mannitol-1-/sugar-/sorbitol-6-/2-deoxyglucose-6-phosphatase
KEGG ortholog K24204
Symbol: hxpB
EC: 3.1.3.22, 3.1.3.23, 3.1.3.50, 3.1.3.68

Genes in model organisms
  Escherichia coli K-12 MG1655: hxpB

Cross-references
  COG: COG0637
  GO: 0050084 0050308 0050286 0003850

References
  Kuznetsova E et al. Genome-wide analysis of substrate specificities of the Escherichia coli haloacid dehalogenase-like phosphatase family. J Biol Chem 281:36149-61 (2006) doi:10.1074/jbc.M605449200
  Sevin DC et al. Nontargeted in vitro metabolomics for high-throughput identification of novel enzymes in Escherichia coli. Nat Methods 14:187-194 (2017) doi:10.1038/nmeth.4103
